MNXR118566: NDPase

Reaction: H(+) + dAMP + phosphate = dADP + H2O
Mass and charge balanced.
EC numbers: 3.6.1.55 (8-oxo-dGTP diphosphatase); 3.6.1.6 (nucleoside diphosphate phosphatase)

The same reaction in each source database:
- MetaCyc RXN-14215: dADP + H2O => dAMP + phosphate + H+
- Rhea 64928: dADP + H2O = dAMP + phosphate + H(+)
- SABIO-RK 14980: H2O + dADP = Phosphate + dAMP
- ModelSEED rxn36934 (NDPase; ADPase; CDPase; GDPase; IDPase; NUCLEOSIDE-DIPHOSPHATASE-RXN.c.metaexp.DADP_DAMP; UDPase; adenosine diphosphatase; adenosinepyrophosphatase; guanosine 5'-diphosphatase; guanosine diphosphatase; inosine 5'-diphosphatase; inosine diphosphatase; nucleoside 5'-diphosphatase; nucleoside diphosphate phosphatase; nucleoside diphosphate phosphohydrolase; nucleoside-diphosphatase; nucleoside-diphosphate phosphohydrolase; thiaminpyrophosphatase; type B nucleoside diphosphatase; type L nucleoside diphosphatase; uridine 5'-diphosphatase; uridine diphosphatase): H2O + dADP = Phosphate + 2 H+ + dAMP
